Molecular mechanisms of the attenuation of PI3K and Akt, and the dysregulation of PI3K/Akt signaling pathway by gingipains
Molecular mechanisms of Porphyromonas gingivalis-host cell interaction on periodontal diseases. Masaaki Nakayama, et al. Jpn Dent Sci Rev. 2017 Nov;53(4):134-140. PMC5703693, Figure 3

Molecular mechanisms of the attenuation of PI3K and Akt, and the dysregulation of PI3K/Akt signaling pathway by gingipains. Gingipains interact with membrane proteins associated with PI3K, and decrease in the activity of Akt, resulting in change the normal state of Akt downstream proteins, which are GSK3, Bad, and mTOR. These events are required for protease activity of gingipains independent of P. gingivalis invasion.

Automatic matches of the figure's words to Homo sapiens gene names (unchecked): PDK1, SP110, BAD, MTOR
